# NOTCH1-RBPJ-SBNO1 complex

Organism: Homo sapiens
Source: CORUM
Cell line: 293T cells
Purification: coimmunoprecipitation
Reference: PMID 28401892

Subunits (3):
- NOTCH1 (notch receptor 1): Neurogenic locus notch homolog protein 1
- RBPJ (recombination signal binding protein for immunoglobulin kappa J region): Recombining binding protein suppressor of hairless
- SBNO1 (strawberry notch homolog 1): Protein strawberry notch homolog 1

Functions: embryo development
